MNXR202258: reaction in the MetaNetX namespace

Reaction: 3'cADPR (MNXM1378701) + H(+) (MNXM1) + nicotinamide (MNXM216) = NAD(+) (MNXM8)
Mass and charge balanced.

The same reaction in each source database:
- Rhea 75303: NAD(+) = 3'cADPR + nicotinamide + H(+)
